# Selenocysteine-specific elongation factor (selB, b3590, UniProt P14081)

Organism: Escherichia coli K-12 MG1655
General function: selenocysteine metabolic process
Specific function: Translation factor necessary for the incorporation of selenocysteine into proteins. It probably replaces EF-Tu for the insertion of selenocysteine directed by the UGA codon. SelB binds GTP and GDP.

## Gene Ontology
Function: cytoplasm; GDP binding; GTP binding; GTPase activity; selenocysteine incorporation; selenocysteine insertion sequence binding; selenocysteine metabolic process; translation elongation factor activity; tRNA binding